# PPP2R5D mutation
KEGG variant 5528v1, Homo sapiens
Type: 
Gene: PPP2R5D  protein phosphatase 2 regulatory subunit B'delta

## Variations
  mutations; OmimVar: 601646

## Networks
  Chromosome cohesion and segregation (nt06512)
  PI3K signaling (nt06530)

## Diseases
  Autosomal dominant intellectual developmental disorder (H00773)
  Houge-Janssens syndrome (H02632)

## References
  Houge G et al. B56delta-related protein phosphatase 2A dysfunction identified in patients with intellectual disability. J Clin Invest 125:3051-62 (2015) doi:10.1172/JCI79860
  Shang L et al. De novo missense variants in PPP2R5D are associated with intellectual disability, macrocephaly, hypotonia, and autism. Neurogenetics 17:43-9 (2016) doi:10.1007/s10048-015-0466-9
